MNXR171533: reaction in the MetaNetX namespace

Reaction: AH2 + O2 + gluconapin = A + progoitrin + H2O
Not balanced or not checked.

The same reaction in each source database:
- Rhea 60628: gluconapin + AH2 + O2 = progoitrin + A + H2O
